# sestrin 1/3
KEGG ortholog K10141
Symbol: SESN1_3

Pathways
p53 signaling pathway (map04115)
Longevity regulating pathway (map04211)

Genes in model organisms
Homo sapiens (human): SESN3, SESN1, SESN2
Mus musculus (house mouse): Sesn1, Sesn3
Drosophila melanogaster (fruit fly): Sesn
Caenorhabditis elegans (nematode): sesn-1
Rattus norvegicus (rat): Sesn1, Sesn3
Danio rerio (zebrafish): sesn4, sesn3, sesn1

References
Velasco-Miguel S et al. PA26, a novel target of the p53 tumor suppressor and member of the GADD family of DNA damage and growth arrest inducible genes. Oncogene 18:127-37 (1999) PMID:9926927
